Modeling the Th17 and Tregs Paradigm: Implications for Cancer Immunotherapy
Modeling the Th17 and Tregs Paradigm: Implications for Cancer Immunotherapy. Karla F. Corral-Jara, et al. Front Cell Dev Biol. 2021;9:675099. PMC8137995, F4

The PI3K–AKT–mTOR pathway and metabolic programs converge to regulate the differentiation of inflammatory versus regulatory T cells in a tumor microenvironment. Links between extracellular cues, T-cell receptor (TCR) strength, the phosphatidylinositol 3-kinase (PI3K)–AKT–mammalian target of rapamycin (mTOR) pathway, metabolic programs and gene regulation are depicted. (A) Normal conditions. Three stages of differentiation over time are shown for Th17, at the end of the timeline, Tregs differentiation is presented to indicate that these require more time to differentiate. IL-2-inducible T-cell kinase (ITK) and TCR signaling play a critical role in regulating the expression of transcription factor hypoxia-inducible factor (HIF-1α) by functioning as a rheostat that determines the extent of activation of PI3K and mTOR-activated pathways. HIF-1α is activated in intermediate and deactivated in final steps of Th17 differentiation. A balance between Th17 cells and Tregs is achieved and they can co-exist in the time. PPARγ in Tregs should be deactivated in a specific time. (B) Tumor microenvironment conditions. We suggest a deregulation of the signaling pathways in Th17 cells and Tregs. It is likely that HIF-1α is not inactivated in a tumor microenvironment, leading to a higher expression of RORγt, and generating an exhausted Th17. Likewise, PPARγ may not be deactivated in Tregs, leading to functional Tregs. Immunotherapy proposals could be directed at targets such as HIF-1α and PPARγ. Activated interactions between components are indicated by solid lines, whereas inactivated links between proteins are denoted with dashed lines. The blue lines indicate positive direct interactions between the components. Red lines indicate direct negative interactions. The green squares indicate that the component is active, the red square indicates that the component is inactive. ERK, extracellular-signal-regulated kinase pathway; PIP3, phosphatidylinositol (3,4,5)-trisphosphate; STAT5, signal transducer and activator of transcription 5; FOXP3, forkhead box P3; RORγt, RAR-related orphan receptor gamma; PDH, pyruvate dehydrogenase; PDHK1, pyruvate dehydrogenase kinase 1; PPARγ, peroxisome proliferator-activated receptor gamma; FAU, fatty acid uptake; TME, tumor microenvironment.

Possible Homo sapiens genes, matched automatically to the figure's text: ITK, FOXP3, MTOR, FAU, IL23R
